Uncharacterized protein YebG (yebG, b1848, UniProt P0ACY9)

Organism: Escherichia coli K-12 MG1655
General function: SOS response

Gene Ontology:
Function: DNA repair; SOS response